miR-29c
Type: microRNA
Organism: Homo sapiens
Identifier: URS000075B799_9606

Targets:
miR-29c (microRNA) represses the expression of TET2 by post transcriptional regulation. PMID 22983574